MNXR121017: reaction in the MetaNetX namespace

Reaction: NADH (MNXM10) + 2-oxoethyl-CoM (MNXM163659) + 2 H(+) (MNXM1) = 2-Hydroxyethyl-CoM (MNXM163655) + NAD(+) (MNXM8)
Mass and charge balanced.
Compounds:
- NADH (MNXM10; chebi:57945), C21H27N7O14P2, charge -2, SMILES NC(=O)C1=CN([C@@H]2O[C@H](COP(=O)([O-])OP(=O)([O-])OC[C@H]3O[C@@H](N4C=NC5=C4N=CN=C5N)[C@H](O)[C@@H]3O)[C@@H](O)[C@H]2O)C=CC1
- 2-oxoethyl-CoM (MNXM163659; metacycM:CPD-19007), C4H7O4S2, charge -1, SMILES O=CCSCCS(=O)(=O)[O-]
- H(+) (MNXM1; mnx:PROTON), H, charge 1, SMILES [H+]
- 2-Hydroxyethyl-CoM (MNXM163655; keggC:C21752), C4H10O4S2, charge 0, SMILES O=S(=O)(O)CCSCCO
- NAD(+) (MNXM8; chebi:57540), C21H26N7O14P2, charge -1, SMILES NC(=O)C1=CC=C[N+]([C@@H]2O[C@H](COP(=O)([O-])OP(=O)([O-])OC[C@H]3O[C@@H](N4C=NC5=C4N=CN=C5N)[C@H](O)[C@@H]3O)[C@@H](O)[C@H]2O)=C1

The same reaction in each source database:
- MetaCyc RXN-17585: 2-hydroxyethyl-CoM + NAD+ => 2-oxoethyl-CoM + NADH + H+
- ModelSEED rxn45269: NAD + 2-hydroxyethyl-CoM = NADH + H+ + 2-oxoethyl-CoM
